Xylulose
Sus scrofa, Comparative Toxicogenomics Database, MeSH D014996

Effects on cell and tissue processes:
- [deoxynivalenol affects pentose metabolic process] which affects the abundance of Xylulose, in Jejunum, Enterocytes, Cell Line (PMID 37257635)
